H2AC11 (Homo sapiens): relations recorded in Comparative Toxicogenomics Database
Pathway Commons computed the links between genes from records about chemicals. Many just mean that two genes share a chemical or a treatment in the cited papers.

H2AC11 has its expression controlled by ESR2 [PMID 20884965].
H2AC11 is affected by (-)-demecolcine [PMID 23649840]; 17beta-estradiol [PMID 19167446, 20106945]; 2-palmitoylglycerol [PMID 37199045]; BKM120 [PMID 36139627]; CGP 52608 [PMID 28238834]; Mercury [PMID 16823088]; N-Nitrosopyrrolidine [PMID 32234424]; N-methyl-4-phenylpyridinium [PMID 24810058]; S-(1,2-dichlorovinyl)-L-cysteine [PMID 35811015]; aflatoxin B1 [PMID 20106945, 27153756]; antimycin A [PMID 33512557]; aristolochic acid A [PMID 33212167]; benzo[a]pyrene [PMID 20106945, 22316170, 27901495]; berberine [PMID 27311644]; bisphenol A [PMID 29275510]; cannabidiol [PMID 33244087]; coumestrol [PMID 19167446]; deguelin [PMID 33512557]; dibenzo[a,l]pyrene [PMID 18495319]; dioxygen [PMID 26516004]; ethanol [PMID 23378141]; fenpyroximate [PMID 33512557]; folic acid [PMID 23378141]; formaldehyde [PMID 23649840]; genistein [PMID 20884965].
H2AC11 is affected by graphite [PMID 22157353]; iron dichloride [PMID 35984750]; isotretinoin [PMID 20436886]; methyl methanesulfonate [PMID 23649840]; methylarsonous acid [PMID 23876855]; methylparaben [PMID 31745603]; paracetamol [PMID 29067470]; perfluorooctanoic acid [PMID 36326898]; pyrimidifen [PMID 33512557]; sodium arsenite [PMID 23876855, 24516582, 29301061]; sotorasib [PMID 36139627]; tebufenpyrad [PMID 33512557]; thifluzamide [PMID 33512557]; trametinib [PMID 36139627]; valproic acid [PMID 28001369]; versicolorin A [PMID 32106047].
H2AC11 is in a complex with RORA.